Natural resistance-associated macrophage protein 1 (gene SLC11A1, UniProt Q27981, BMDBP01954, locus 2q43-q44)

Organism: Bos taurus
Type: enzyme
General function: Inorganic ion transport and metabolism
Specific function: Divalent transition metal (iron and manganese) transporter involved in iron metabolism and host resistance to certain pathogens. Macrophage-specific membrane transport function. Controls natural resistance to infection with intracellular parasites. Pathogen resistance involves sequestration of Fe(2+) and Mn(2+), cofactors of both prokaryotic and eukaryotic catalases and superoxide dismutases, not only to protect the macrophage against its own generation of reactive oxygen species, but to deny the cations to the pathogen for synthesis of its protective enzymes (By similarity).

Associated metabolites:
Iron